MNXR169722: reaction in the MetaNetX namespace

Reaction: (9Z,12Z)-octadecadienoate (MNXM1108069) + O2 (MNXM735438) = (11R)-hydroperoxy-(9Z,12Z)-octadecadienoate (MNXM163012)
Mass and charge balanced.
Compounds:
- (9Z,12Z)-octadecadienoate (MNXM1108069; chebi:30245), C18H31O2, charge -1, SMILES CCCCC/C=C\C/C=C\CCCCCCCC(=O)[O-]
- O2 (MNXM735438; chebi:15379), O2, charge 0, SMILES O=O
- (11R)-hydroperoxy-(9Z,12Z)-octadecadienoate (MNXM163012; chebi:134248), C18H31O4, charge -1, SMILES CCCCC/C=C\[C@H](/C=C\CCCCCCCC(=O)[O-])OO

The same reaction in each source database:
- Rhea 51640: (9Z,12Z)-octadecadienoate + O2 = (11R)-hydroperoxy-(9Z,12Z)-octadecadienoate
